Pathway figure: Multiple potential roles for glucagon-like peptide 1 (GLP-1) and GLP-1 analogues in modulating hepatocyte fatty acid and lipid metabolism
Paper: The Role of Gastrointestinal Hormones in Hepatic Lipid Metabolism. Jamie Eugene Mells, et al. Semin Liver Dis. ;33(4):343-357. PMC3956077, Fig. 2
Candidate Homo sapiens genes, from OCR of the figure and alias matching: TG, DDIT3, GLP1R

Caption: Multiple potential roles for glucagon-like peptide 1 (GLP-1) and GLP-1 analogues in modulating hepatocyte fatty acid and lipid metabolism. Although there is controversy as to the specificity of a G-protein-coupled receptor (GPCR) for GLP-1 in hepatocytes (see text), it is now well-established that GLP-1 proteins enhance β oxidation of free fatty acids (FFAs) in steatotic hepatocytes. We have also demonstrated that GLP-1 analogues exendin-4 and liraglutide can stabilize the unfolded protein response (UPR) and mitigate the death pathway via apoptosis when endoplasmic reticulum stress overload occurs: iGLP-1 can protect hepatocytes from lipotoxicity. We have also demonstrated that liraglutide can increase macroautophagy (or lipophagy) to eliminate FFA stores by lysosomal degradation as assessed by autophagic flux.
